RHEA:62892: 6 malonyl-CoA + acetyl-CoA + 6 H(+) = nor-toralactone + 6 CO2 + 7 CoA + 2 H2O

Left side:
- 6 x malonyl-CoA [malonyl-CoA(5−)]: CHEBI:57384; formula C24H33N7O19P3S, charge -5; SMILES CC(C)(COP(=O)([O-])OP(=O)([O-])OC[C@H]1O[C@@H](n2cnc3c(N)ncnc32)[C@H](O)[C@@H]1OP(=O)([O-])[O-])[C@@H](O)C(=O)NCCC(=O)NCCSC(=O)CC(=O)[O-]
- 6 x H(+) [hydron]: CHEBI:15378; formula H, charge 1; SMILES [H+]
- acetyl-CoA [acetyl-CoA(4−)]: CHEBI:57288; formula C23H34N7O17P3S, charge -4; SMILES CC(=O)SCCNC(=O)CCNC(=O)[C@H](O)C(C)(C)COP(=O)([O-])OP(=O)([O-])OC[C@H]1O[C@@H](n2cnc3c(N)ncnc32)[C@H](O)[C@@H]1OP(=O)([O-])[O-]
Right side:
- nor-toralactone: CHEBI:146018; formula C14H10O5, charge 0; SMILES Cc1cc2cc3cc(O)cc(O)c3c(O)c2c(=O)o1
- 6 x CO2 [carbon dioxide]: CHEBI:16526; formula CO2, charge 0; SMILES O=C=O
- 7 x CoA [coenzyme A(4−)]: CHEBI:57287; formula C21H32N7O16P3S, charge -4; SMILES CC(C)(COP(=O)([O-])OP(=O)([O-])OC[C@H]1O[C@@H](n2cnc3c(N)ncnc32)[C@H](O)[C@@H]1OP(=O)([O-])[O-])[C@@H](O)C(=O)NCCC(=O)NCCS
- 2 x H2O [water]: CHEBI:15377; formula H2O, charge 0; SMILES O
Reaction SMILES (left to right): CC(C)(COP(=O)([O-])OP(=O)([O-])OC[C@H]1O[C@@H](N2C=NC3=C2N=CN=C3N)[C@H](O)[C@@H]1OP(=O)([O-])[O-])[C@@H](O)C(=O)NCCC(=O)NCCSC(=O)CC(=O)[O-].CC(C)(COP(=O)([O-])OP(=O)([O-])OC[C@H]1O[C@@H](N2C=NC3=C2N=CN=C3N)[C@H](O)[C@@H]1OP(=O)([O-])[O-])[C@@H](O)C(=O)NCCC(=O)NCCSC(=O)CC(=O)[O-].CC(C)(COP(=O)([O-])OP(=O)([O-])OC[C@H]1O[C@@H](N2C=NC3=C2N=CN=C3N)[C@H](O)[C@@H]1OP(=O)([O-])[O-])[C@@H](O)C(=O)NCCC(=O)NCCSC(=O)CC(=O)[O-].CC(C)(COP(=O)([O-])OP(=O)([O-])OC[C@H]1O[C@@H](N2C=NC3=C2N=CN=C3N)[C@H](O)[C@@H]1OP(=O)([O-])[O-])[C@@H](O)C(=O)NCCC(=O)NCCSC(=O)CC(=O)[O-].CC(C)(COP(=O)([O-])OP(=O)([O-])OC[C@H]1O[C@@H](N2C=NC3=C2N=CN=C3N)[C@H](O)[C@@H]1OP(=O)([O-])[O-])[C@@H](O)C(=O)NCCC(=O)NCCSC(=O)CC(=O)[O-].CC(C)(COP(=O)([O-])OP(=O)([O-])OC[C@H]1O[C@@H](N2C=NC3=C2N=CN=C3N)[C@H](O)[C@@H]1OP(=O)([O-])[O-])[C@@H](O)C(=O)NCCC(=O)NCCSC(=O)CC(=O)[O-].CC(=O)SCCNC(=O)CCNC(=O)[C@H](O)C(C)(C)COP(=O)([O-])OP(=O)([O-])OC[C@H]1O[C@@H](N2C=NC3=C2N=CN=C3N)[C@H](O)[C@@H]1OP(=O)([O-])[O-].[H+].[H+].[H+].[H+].[H+].[H+]>>CC1=CC2=CC3=C(C(O)=CC(O)=C3)C(O)=C2C(=O)O1.O=C=O.O=C=O.O=C=O.O=C=O.O=C=O.O=C=O.CC(C)(COP(=O)([O-])OP(=O)([O-])OC[C@H]1O[C@@H](N2C=NC3=C2N=CN=C3N)[C@H](O)[C@@H]1OP(=O)([O-])[O-])[C@@H](O)C(=O)NCCC(=O)NCCS.CC(C)(COP(=O)([O-])OP(=O)([O-])OC[C@H]1O[C@@H](N2C=NC3=C2N=CN=C3N)[C@H](O)[C@@H]1OP(=O)([O-])[O-])[C@@H](O)C(=O)NCCC(=O)NCCS.CC(C)(COP(=O)([O-])OP(=O)([O-])OC[C@H]1O[C@@H](N2C=NC3=C2N=CN=C3N)[C@H](O)[C@@H]1OP(=O)([O-])[O-])[C@@H](O)C(=O)NCCC(=O)NCCS.CC(C)(COP(=O)([O-])OP(=O)([O-])OC[C@H]1O[C@@H](N2C=NC3=C2N=CN=C3N)[C@H](O)[C@@H]1OP(=O)([O-])[O-])[C@@H](O)C(=O)NCCC(=O)NCCS.CC(C)(COP(=O)([O-])OP(=O)([O-])OC[C@H]1O[C@@H](N2C=NC3=C2N=CN=C3N)[C@H](O)[C@@H]1OP(=O)([O-])[O-])[C@@H](O)C(=O)NCCC(=O)NCCS.CC(C)(COP(=O)([O-])OP(=O)([O-])OC[C@H]1O[C@@H](N2C=NC3=C2N=CN=C3N)[C@H](O)[C@@H]1OP(=O)([O-])[O-])[C@@H](O)C(=O)NCCC(=O)NCCS.CC(C)(COP(=O)([O-])OP(=O)([O-])OC[C@H]1O[C@@H](N2C=NC3=C2N=CN=C3N)[C@H](O)[C@@H]1OP(=O)([O-])[O-])[C@@H](O)C(=O)NCCC(=O)NCCS.[H]O[H].[H]O[H]
Status: approved, chemically balanced.

Enzymes curated in Swiss-Prot (4 proteins, 4 organisms):
- Cercospora nicotianae (Barn spot disease fungus): CTB1, Non-reducing polyketide synthase CTB1 (Q6DQW3; physiological direction left-to-right; experimental; PMID:23108075)
- Parastagonospora nodorum (strain SN15 / ATCC MYA-4574 / FGSC 10173) (Glume blotch fungus) (Phaeosphaeria nodorum): elcA, Non-reducing polyketide synthase elcA (Q0UI00; physiological direction left-to-right; experimental; PMID:28251756)
- Trichophyton rubrum (strain ATCC MYA-4607 / CBS 118892) (Athlete's foot fungus): vioA, Non-reducing polyketide synthase vioA (F2SL87; physiological direction left-to-right; experimental; PMID:40197033)
- Cercospora beticola (Sugarbeet leaf spot fungus): CTB1, Non-reducing polyketide synthase CTB1 (A0A2G5IC96; physiological direction left-to-right; by similarity)

Literature: PMID:23108075, PMID:30809363
